# GOT1
Organism: Homo sapiens
Identifier: P17174
Protein name: Aspartate aminotransferase, cytoplasmic

Regulation collected from pathway and interaction resources:
- NR3C1 (Glucocorticoid receptor) induces transcription of GOT1 [ExTRI, NTNU.Curated; PMID 15331759, 19087426]
- CEBPB (CCAAT/enhancer-binding protein beta) induces transcription of GOT1 [ENCODE-proximal, SIGNOR; PMID 8454627]
- E2F4 (Transcription factor E2F4) regulates transcription of GOT1 [HTRIdb; PMID 17531812]
- PPARA (Peroxisome proliferator-activated receptor alpha) induces transcription of GOT1 [ExTRI, GEREDB, NTNU.Curated, RegNetwork, TRED, DoRothEA confidence D; PMID 14698034]
- PPARG (Peroxisome proliferator-activated receptor gamma) induces transcription of GOT1 [ExTRI, GEREDB, NTNU.Curated; PMID 17545671]
- RXRA (Retinoic acid receptor RXR-alpha) induces transcription of GOT1 [ExTRI, NTNU.Curated; PMID 17545671]
- Transcription factors without a cited paper, each regulates transcription of GOT1: NFIC [HOCOMOCO, RegNetwork, TRED, DoRothEA confidence C]
- Binding partners, no direction known: TMEM120A [HPRD, SPIKE; PMID 16169070]

Intercellular roles and location: intracellular